Reaction: UDP-N-acetyl-alpha-D-galactosamine (MNXM1100890) + GM3 (MNXM1371879) = UDP (MNXM1102128) + N-Acetyl-D-galactosaminyl-1,4-beta-N-acetylneuraminyl-2,3-alpha-D-galactosyl-1,4-beta-D-glucosylceramide (MNXM727111)
Not balanced or not checked.

The same reaction in each source database:
- KEGG: UDP-N-acetyl-D-galactosamine + GM3 <=> UDP + N-Acetyl-D-galactosaminyl-1,4-beta-N-acetylneuraminyl-2,3-alpha-D-galactosyl-1,4-beta-D-glucosylceramide

Names: UDP-N-acetyl-D-galactosamine:N-acetylneuraminyl-2,3-alpha-D-galactosyl1,4-beta-D-glucosylceramide beta-1,4-N-acetyl-galactosaminyltransferase; N-acetylneuraminylgalactosylglucosyl-glucoside beta-1,4-N-acetylgalactosaminyltransferase
EC numbers: 2.4.1.165 (N-acetylneuraminylgalactosylglucosyl-glucoside beta-1,4-N-acetylgalactosaminyltransferase)
Source identifiers: KEGG R04615
MetaNetX MNXR148816
